DNA Double-Strand Break Repair

Organism: Homo sapiens
Source: Reactome R-HSA-5693532; GO: double-strand break repair (GO:0006302)

Double-strand breaks (DSBs), one of the most deleterious types of DNA damage along with interstrand crosslinks, are caused by ionizing radiation or certain chemicals such as bleomycin. DSBs also occur physiologically, during the processes of DNA replication, meiotic exchange, and V(D)J recombination.
DSBs are sensed (detected) by the MRN complex. Binding of the MRN complex to the DSBs usually triggers ATM kinase activation, thus initiating the DNA double strand break response. ATM phosphorylates a number of proteins involved in DNA damage checkpoint signaling, as well as proteins directly involved in the repair of DNA DSBs. DSBs are repaired via homology directed repair (HDR) or via nonhomologous end-joining (NHEJ).
HDR requires resection of DNA DSB ends. Resection creates 3'-ssDNA overhangs which then anneal with a homologous DNA sequence. This homologous sequence can then be used as a template for DNA repair synthesis that bridges the DSB. HDR preferably occurs through the error-free homologous recombination repair (HRR), but can also occur through the error-prone single strand annealing (SSA), or the least accurate microhomology-mediated end joining (MMEJ). MMEJ takes place when DSB response cannot be initiated.
While HRR is limited to actively dividing cells with replicated DNA, error-prone NHEJ pathway functions at all stages of the cell cycle, playing the predominant role in both the G1 phase and in S-phase regions of DNA that have not yet replicated. During NHEJ, the Ku70:Ku80 heterodimer (also known as the Ku complex or XRCC5:XRCC6) binds DNA DSB ends, competing away the MRN complex and preventing MRN-mediated resection of DNA DSB ends. The catalytic subunit of the DNA-dependent protein kinase (DNA-PKcs, PRKDC) is then recruited to DNA-bound Ku to form the DNA-PK holoenzyme. Two DNA-PK complexes, one at each side of the break, bring DNA DSB ends together, joining them in a synaptic complex. DNA-PK complex recruits DCLRE1C (ARTEMIS) to DNA DSB ends, leading to trimming of 3'- and 5'-overhangs at the break site, followed by ligation.
For review of this topic, please refer to Ciccia and Elledge 2010.
Evidence (PubMed): 20965415, 12897142

Parent pathway: DNA Repair
Child pathways:
- DNA Double Strand Break Response (followed by: Nonhomologous End-Joining (NHEJ))
- Nonhomologous End-Joining (NHEJ)
- Homology Directed Repair

Members (sub-pathways included) (153): ABL1, ABRAXAS1, APBB1, ATM, ATR, ATRIP, BABAM1, BABAM2, BAP1, BARD1, BAZ1B, BLM, BRCA1, BRCA2, BRCC3, BRIP1, CCNA1, CCNA2, CDK2, CHEK1, CHEK2, CLSPN, DCLRE1C, DNA2, EME1, EME2, ERCC1, ERCC4, EXO1, EYA1, EYA2, EYA3, EYA4, FEN1, FIGNL1, FIRRM, GEN1, H2AX, H2BC1, H2BC11, H2BC12, H2BC12L, H2BC13, H2BC14, H2BC15, H2BC17, H2BC21, H2BC26, H2BC3, H2BC4, H2BC5, H2BC9, H3-4, H4C1, HERC2, HUS1, KAT5, KDM4A, KDM4B, KPNA2, LIG1, LIG3, LIG4, MAPK8, MDC1, MRE11, MUS81, NBN, NHEJ1, NSD2, PALB2, PARP1, PARP2, PAXIP1, PCNA, PIAS4, POLD1, POLD2, POLD3, POLD4, POLE, POLE2, POLE3, POLE4, POLH, POLK, POLL, POLM, POLQ, PPP4C, PPP4R2, PPP5C, PRKDC, RAD1, RAD17, RAD50, RAD51, RAD51AP1, RAD51B, RAD51C, RAD51D, RAD52, RAD9A, RAD9B, RBBP8, RFC1, RFC2, RFC3, RFC4, RFC5, RHNO1, RIF1, RMI1, RMI2, RNF168, RNF4, RNF8, RPA1, RPA2, RPA3, RPS27A, RTEL1, SEM1, SIRT6, SLX1A, SLX4, SMARCA5, SPIDR, SUMO1, SUMO2, TDP1, TDP2, TIMELESS, TIPIN, TOP3A, TOPBP1, TP53, TP53BP1, UBA52, UBB, UBC, UBE2I, UBE2N, UBE2V2, UBXN1, UIMC1, WRN, XRCC1, XRCC2, XRCC3, XRCC4, XRCC5, XRCC6